Gtpbp4: innate immunity interactions
Curated in InnateDB. Organism: Mus musculus.

- Eed interacts with Gtpbp4 (physical association). coimmunoprecipitation, stem cell, embryo, PMID 24457600; affinity chromatography technology, PMID 24457600